1-deoxy-D-xylulose 5-phosphate biosynthesis in Oryza sativa subsp. japonica (Rice)

Class: Metabolic intermediate biosynthesis

Sub-pathway: 1-deoxy-D-xylulose 5-phosphate from D-glyceraldehyde 3-phosphate and pyruvate
Step 1 of 1: 1-deoxy-D-xylulose-5-phosphate synthase 1, chloroplastic, gene CLA1 (Os05g0408900), UniProt O22567, EC 2.2.1.7
  D-glyceraldehyde 3-phosphate + pyruvate + H(+) = 1-deoxy-D-xylulose 5-phosphate + CO2 [RHEA:12605]
  Cofactors: Mg(2+), thiamine diphosphate
  Location: Plastid, chloroplast stroma
Step 1 of 1: Probable 1-deoxy-D-xylulose-5-phosphate synthase 2, chloroplastic, gene Os07g0190000, UniProt Q6YU51, EC 2.2.1.7
  D-glyceraldehyde 3-phosphate + pyruvate + H(+) = 1-deoxy-D-xylulose 5-phosphate + CO2 [RHEA:12605]
  Cofactors: Mg(2+), thiamine diphosphate
  Location: Plastid, chloroplast
